Oxidized-Azurins (cpd27741) in ModelSEED biochemistry

formula R, charge 0

Synonyms: an oxidized azurin; azurinox

MetaCyc Oxidized-Azurins

Formed in:
- 3 H+ [outside] + Arsenate [outside] + 2 Reduced-Azurins [inside] <=> H2O [outside] + Arsenite [outside] + 2 Oxidized-Azurins [inside] (rxn44214, EC 1.20.9.1)
- 4 H+ [outside] + Arsenate [outside] + 2 Reduced-Azurins [inside] <=> H2O [outside] + H+ [inside] + Arsenite [outside] + 2 Oxidized-Azurins [inside] (rxn57925)
Consumed in:
- H2O + Arsenite + 2 Oxidized-Azurins <=> 3 H+ + Arsenate + 2 Reduced-Azurins (rxn17216, EC 1.20.9.1)
- H2O + Aralkylamines + 2 Oxidized-Azurins <=> NH3 + 2 H+ + Aryl-Aldehyde + 2 Reduced-Azurins (rxn19177, EC 1.4.9.2)
- Oxidized-Azurins + Primary-Alcohols <=> 2 H+ + Aldehydes + Reduced-Azurins (rxn21646, EC 1.1.9.1)
- 2 Oxidized-Azurins + Primary-Alcohols <=> 2 H+ + Aldehydes + 2 Reduced-Azurins (rxn43205, EC 1.1.9.1)
- H2O + p-Cresol + 4 Oxidized-Azurins <=> 4 H+ + p-Hydroxybenzaldehyde + 4 Reduced-Azurins (rxn44055, EC 1.17.9.1)
- H2O + p-Cresol + 2 Oxidized-Azurins <=> 2 H+ + 4-Hydroxy-benzylalcohol + 2 Reduced-Azurins (rxn45856)
- e- + Oxidized-Azurins <=> Reduced-Azurins (rxn47030)
- 4-Hydroxy-benzylalcohol + 2 Oxidized-Azurins <=> 2 H+ + p-Hydroxybenzaldehyde + 2 Reduced-Azurins (rxn47429)
- Cytochromes-C-Reduced + Oxidized-Azurins <=> Cytochromes-C-Oxidized + Reduced-Azurins (rxn58165)
- e- [outside] + Oxidized-Azurins [inside] <=> Reduced-Azurins [inside] (rxn59174)
- H2O + (+)-Pinoresinol + 2 Oxidized-Azurins <=> 2 H+ + 2 Reduced-Azurins + (+)-6-hydroxypinoresinol (rxn59546)